# Drug metabolism - other enzymes - Homo sapiens (human)
KEGG pathway hsa00983
Organism: Homo sapiens (human) (Eukaryotes > Animals > Mammals > Primates)
Class: Metabolism > Xenobiotics biodegradation and metabolism

## Reactions
  Capecitabine (JAN/USP/INN) => 5'-Deoxy-5-fluorocytidine. Capecitabine + H2O <=> 5'-Deoxy-5-fluorocytidine + 1-Pentanol + CO2 (R08220, EC 3.1.1.1). Catalysed by carboxylesterase 1: CES1 (1066); carboxylesterase 2: CES2 (8824).
  5'-Deoxy-5-fluorocytidine => Doxifluridine (JP19/INN). 5'-Deoxy-5-fluorocytidine + H2O <=> 5'-Deoxy-5-fluorouridine + Ammonia (R08221, EC 3.5.4.5). Catalysed by cytidine deaminase: CDA (978); cytidine deaminase: CDADC1 (81602).
  Doxifluridine (JP19/INN) => Fluorouracil (JP19/USP/INN). 5'-Deoxy-5-fluorouridine + Orthophosphate <=> 5-FU + 5-Deoxyribose-1-phosphate (R08222, EC 2.4.2.4). Catalysed by thymidine phosphorylase: TYMP (1890).
  Fluorouracil (JP19/USP/INN) => 5,6-Dihydro-5-fluorouracil. 5-FU + NADPH + H+ <=> 5,6-Dihydro-5-fluorouracil + NADP+ (R08226, EC 1.3.1.2). Catalysed by dihydropyrimidine dehydrogenase (NADP+): DPYD (1806).
  5,6-Dihydro-5-fluorouracil => alpha-Fluoro-beta-ureidopropionic acid. 5,6-Dihydro-5-fluorouracil + H2O <=> alpha-Fluoro-beta-ureidopropionic acid (R08227, EC 3.5.2.2). Catalysed by dihydropyrimidinase: DPYS (1807).
  alpha-Fluoro-beta-ureidopropionic acid => alpha-Fluoro-beta-alanine. alpha-Fluoro-beta-ureidopropionic acid + H2O <=> alpha-Fluoro-beta-alanine + CO2 + Ammonia (R08228, EC 3.5.1.6). Catalysed by beta-ureidopropionase: UPB1 (51733).
  Fluorouracil (JP19/USP/INN) <=> 5-Fluorouridine. 5-FU + alpha-D-Ribose 1-phosphate <=> 5-Fluorouridine + Orthophosphate (R08229, EC 2.4.2.3). Catalysed by uridine phosphorylase: UPP2 (151531), UPP1 (7378).
  5-Fluorouridine => 5-Fluorouridine monophosphate. 5-Fluorouridine + ATP <=> 5-Fluorouridine monophosphate + ADP (R08232, EC 2.7.1.48). Catalysed by uridine kinase: UCKL1 (54963), UCK2 (7371), UCK1 (83549).
  5-Fluorouridine monophosphate => 5-Fluorouridine diphosphate. ATP + 5-Fluorouridine monophosphate <=> ADP + 5-Fluorouridine diphosphate (R11891, EC 2.7.4.14). Catalysed by UMP-CMP kinase: CMPK1 (51727).
  5-Fluorouridine diphosphate => 5-Fluorodeoxyuridine diphosphate. 5-Fluorodeoxyuridine diphosphate + Thioredoxin disulfide + H2O <=> 5-Fluorouridine diphosphate + Thioredoxin (R11893, EC 1.17.4.1). Catalysed by ribonucleoside-diphosphate reductase subunit M1: RRM1 (6240); ribonucleoside-diphosphate reductase subunit M2: RRM2B (50484), RRM2 (6241).
  5-Fluorodeoxyuridine diphosphate => 5-Fluorodeoxyuridine triphosphate. ATP + 5-Fluorodeoxyuridine diphosphate <=> ADP + 5-Fluorodeoxyuridine triphosphate (R11895, EC 2.7.4.6). Catalysed by nucleoside-diphosphate kinase: NME6 (10201), NME7 (29922), NME1 (4830), NME2 (4831), NME3 (4832), NME4 (4833), NME1-NME2 (654364).
  5-Fluorodeoxyuridine triphosphate => 5-Fluorodeoxyuridine monophosphate. 5-Fluorodeoxyuridine triphosphate + H2O <=> 5-Fluorodeoxyuridine monophosphate + Diphosphate (R11896, EC 3.6.1.23). Catalysed by dUTP diphosphatase: DUT (1854).
  5-Fluorodeoxyuridine monophosphate => 5-Fluorodeoxyuridine diphosphate. ATP + 5-Fluorodeoxyuridine monophosphate <=> ADP + 5-Fluorodeoxyuridine diphosphate (R11892, EC 2.7.4.14). Catalysed by UMP-CMP kinase: CMPK1.
  5-Fluorouridine diphosphate => 5-Fluorouridine triphosphate. ATP + 5-Fluorouridine diphosphate <=> ADP + 5-Fluorouridine triphosphate (R11894, EC 2.7.4.6). Catalysed by nucleoside-diphosphate kinase: NME6, NME7, NME1, NME2, NME3, NME4, NME1-NME2.
  Fluorouracil (JP19/USP/INN) <=> Floxuridine (USP/INN). 5-FU + 2-Deoxy-D-ribose 1-phosphate <=> 5-Fluorodeoxyuridine + Orthophosphate (R08230, EC 2.4.2.4). Catalysed by thymidine phosphorylase: TYMP.
  Floxuridine (USP/INN) => 5-Fluorodeoxyuridine monophosphate. 5-Fluorodeoxyuridine + ATP <=> 5-Fluorodeoxyuridine monophosphate + ADP (R08233, EC 2.7.1.21). Catalysed by thymidine kinase: TK1 (7083), TK2 (7084).
  Fluorouracil (JP19/USP/INN) => 5-Fluorouridine monophosphate. 5-FU + 5-Phospho-alpha-D-ribose 1-diphosphate <=> 5-Fluorouridine monophosphate + Diphosphate (R08231, EC 2.4.2.10). Catalysed by uridine monophosphate synthetase: UMPS (7372).
  Tegafur (JP19/USAN/INN) => Fluorouracil (JP19/USP/INN). Tegafur + [Reduced NADPH---hemoprotein reductase] + Oxygen <=> 5-FU + Succinic aldehyde + [Oxidized NADPH---hemoprotein reductase] + H2O (R08225, EC 1.14.14.-). Catalysed by cytochrome P450 family 2 subfamily A6: CYP2A6 (1548), CYP2A7 (1549).
  Mercaptopurine (INN) => 6-Thiourate. 6-Mercaptopurine + 2 H2O + 2 Oxygen <=> 6-Thiourate + 2 Hydrogen peroxide (R08235, EC 1.17.3.2). Catalysed by xanthine dehydrogenase/oxidase: XDH (7498).
  Mercaptopurine (INN) => 6-Methylmercaptopurine. 6-Mercaptopurine + S-Adenosyl-L-methionine <=> 6-Methylmercaptopurine + S-Adenosyl-L-homocysteine (R08236, EC 2.1.1.67). Catalysed by thiopurine S-methyltransferase: TPMT (7172).
  6-Methylmercaptopurine => 6-Methylthiopurine 5'-monophosphate ribonucleotide. 6-Methylmercaptopurine + 5-Phospho-alpha-D-ribose 1-diphosphate <=> 6-Methylthiopurine 5'-monophosphate ribonucleotide + Diphosphate (R08238, EC 2.4.2.8). Catalysed by hypoxanthine phosphoribosyltransferase: HPRT1 (3251).
  Mercaptopurine (INN) => 6-Thioinosine-5'-monophosphate. 6-Mercaptopurine + 5-Phospho-alpha-D-ribose 1-diphosphate <=> 6-Thioinosine-5'-monophosphate + Diphosphate (R08237, EC 2.4.2.8). Catalysed by hypoxanthine phosphoribosyltransferase: HPRT1.
  6-Thioinosine-5'-monophosphate => 6-Methylthiopurine 5'-monophosphate ribonucleotide. 6-Thioinosine-5'-monophosphate + S-Adenosyl-L-methionine <=> 6-Methylthiopurine 5'-monophosphate ribonucleotide + S-Adenosyl-L-homocysteine (R08239, EC 2.1.1.67). Catalysed by thiopurine S-methyltransferase: TPMT.
  6-Thioinosine-5'-monophosphate => 6-Thioxanthine 5'-monophosphate. 6-Thioinosine-5'-monophosphate + NAD+ + H2O <=> 6-Thioxanthine 5'-monophosphate + NADH + H+ (R08240, EC 1.1.1.205). Catalysed by IMP dehydrogenase: IMPDH1 (3614), IMPDH2 (3615).
  6-Thioxanthine 5'-monophosphate => 6-Thioguanosine monophosphate. 6-Thioxanthine 5'-monophosphate + ATP + L-Glutamine + H2O <=> 6-Thioguanosine monophosphate + AMP + Diphosphate + L-Glutamate (R08244, EC 6.3.5.2). Catalysed by GMP synthase (glutamine-hydrolysing): GMPS (8833).
  6-Thioguanosine monophosphate => 6-Methylthioguanosine monophosphate. 6-Thioguanosine monophosphate + S-Adenosyl-L-methionine <=> 6-Methylthioguanosine monophosphate + S-Adenosyl-L-homocysteine (R08246, EC 2.1.1.67). Catalysed by thiopurine S-methyltransferase: TPMT.
  6-Mercaptopurine ribonucleoside triphosphate => 6-Thioinosine-5'-monophosphate. 6-Mercaptopurine ribonucleoside triphosphate + H2O <=> 6-Thioinosine-5'-monophosphate + Diphosphate (R08243, EC 3.6.1.66). Catalysed by XTP/dITP diphosphohydrolase: ITPA (3704).
  Tioguanine (INN) => 6-Thioguanosine monophosphate. Thioguanine + 5-Phospho-alpha-D-ribose 1-diphosphate <=> 6-Thioguanosine monophosphate + Diphosphate (R08245, EC 2.4.2.8). Catalysed by hypoxanthine phosphoribosyltransferase: HPRT1.
  Isoniazid (JP19/USP/INN) => N-Acetylisoniazid. Acetyl-CoA + Isoniazid <=> CoA + N-Acetylisoniazid (R08248, EC 2.3.1.5). Catalysed by arylamine N-acetyltransferase: NAT2 (10), NAT1 (9).
  N-Acetylisoniazid => Isonicotinic acid + Acetylhydrazine. N-Acetylisoniazid + H2O <=> Acetylhydrazine + Isonicotinic acid (R08249, EC 3.1.1.1). Catalysed by carboxylesterase 1: CES1.
  Acetylhydrazine => N,N'-Diacetylhydrazine. Acetyl-CoA + Acetylhydrazine <=> CoA + N,N'-Diacetylhydrazine (R08250, EC 2.3.1.5). Catalysed by arylamine N-acetyltransferase: NAT2, NAT1.
  Hydrazine => Acetylhydrazine. Acetyl-CoA + Hydrazine <=> CoA + Acetylhydrazine (R11902, EC 2.3.1.5). Catalysed by arylamine N-acetyltransferase: NAT2, NAT1.
  Acetylhydrazine => Hepatotoxins. Acetylhydrazine + NADPH + H+ + Oxygen <=> Hepatotoxins + NADP+ + H2O (R11904, EC 1.14.14.-). Catalysed by cytochrome P450 family 2 subfamily E1: CYP2E1 (1571).
  Hepatotoxins => R-S-Glutathione. Hepatotoxins + Glutathione <=> R-S-Glutathione (R11905, EC 2.5.1.18). Catalysed by glutathione S-transferase: GSTO2 (119391), GSTA5 (221357), GSTT4 (25774), GSTA1 (2938), GSTA2 (2939), GSTA3 (2940), GSTA4 (2941), GSTM1 (2944), GSTM2 (2946), GSTM3 (2947), GSTM4 (2948), GSTM5 (2949), GSTP1 (2950), GSTT1 (2952), GSTT2 (2953), MGST1 (4257), MGST2 (4258), MGST3 (4259), GSTT2B (653689), GSTO1 (9446).
  Isoniazid (JP19/USP/INN) => Hydrazine + Isonicotinic acid. Isoniazid + H2O <=> Isonicotinic acid + Hydrazine (R08251, EC 3.1.1.1). Catalysed by carboxylesterase 1: CES1.
  Irinotecan (INN) => SN-38. Irinotecan + H2O <=> SN-38 + 1,4'-Bipiperidine-1'-carboxylic acid (R08255, EC 3.1.1.1). Catalysed by carboxylesterase 1: CES1; carboxylesterase 2: CES2.
  SN-38 => SN38 glucuronide. SN-38 + UDP-glucuronate <=> SN38 glucuronide + UDP (R08259, EC 2.4.1.17). Catalysed by glucuronosyltransferase: UGT2B11 (10720), UGT2A1 (10941), UGT2B28 (54490), UGT1A10 (54575), UGT1A8 (54576), UGT1A7 (54577), UGT1A6 (54578), UGT1A5 (54579), UGT1A9 (54600), UGT1A4 (54657), UGT1A1 (54658), UGT1A3 (54659), UGT2A2 (574537), UGT2B4 (7363), UGT2B7 (7364), UGT2B10 (7365), UGT2B15 (7366), UGT2B17 (7367), UGT2A3 (79799).
  SN38 glucuronide => SN-38. SN38 glucuronide + H2O <=> SN-38 + D-Glucuronate (R08260, EC 3.2.1.31). Catalysed by beta-glucuronidase: GUSB (2990).
  Irinotecan <=> APC (R08256, EC 1.14.14.-). Catalysed by cytochrome P450 family 3 subfamily A4: CYP3A4 (1576).
  Irinotecan => NPC. Irinotecan + 2 [Reduced NADPH---hemoprotein reductase] + 2 Oxygen <=> NPC + Glutaral + 2 [Oxidized NADPH---hemoprotein reductase] + 2 H2O (R08257, EC 1.14.14.-). Catalysed by cytochrome P450 family 3 subfamily A4: CYP3A4.
  NPC => SN-38. NPC + H2O <=> SN-38 + 4-Amino-1-piperidinecarboxylic acid (R08258, EC 3.1.1.1). Catalysed by carboxylesterase 1: CES1; carboxylesterase 2: CES2.
  Isoniazid (JP19/USP/INN) => Isonicotinoyl radical. Isoniazid + Hydrogen peroxide <=> Isonicotinoyl radical + Diimine + 2 H2O (R11906, EC 1.11.2.2). Catalysed by myeloperoxidase: MPO (4353).

## Compounds on the reference map, across all species
NAD+; NADP+; R-S-Glutathione; 6-Mercaptopurine; 5-Fluorodeoxyuridine monophosphate; 6-Thioinosine-5'-monophosphate; Hydrazine; Fluoroacetate; Azathioprine; Isoniazid; Isonicotinic acid; Acetylhydrazine; N-Acetylisoniazid; Thioguanine; 5-FU; SN-38; SN38 glucuronide; 5-Fluorodeoxyuridine; Capecitabine; Tegafur; 5'-Deoxy-5-fluorouridine; Carmofur; APC; NPC; 6-Thiourate; 6-Methylmercaptopurine; 6-Methylthiopurine 5'-monophosphate ribonucleotide; 6-Mercaptopurine ribonucleoside 5'-diphosphate; 6-Mercaptopurine ribonucleoside triphosphate; 6-Thioxanthine 5'-monophosphate; 6-Thioguanosine monophosphate; 6-Methylthioguanosine monophosphate; 1-Methyl-4-nitroimidazole; N,N'-Diacetylhydrazine; Isonicotinylglycine; Isoniazid pyruvate; Isoniazid alpha-ketoglutaric acid; 5,6-Dihydro-5-fluorouracil; alpha-Fluoro-beta-ureidopropionic acid; alpha-Fluoro-beta-alanine; 5-Fluorouridine; 5-Fluorouridine monophosphate; 5'-Deoxy-5-fluorocytidine; Irinotecan; 5-Fluorouridine diphosphate; 5-Fluorouridine triphosphate; 5-Fluorodeoxyuridine diphosphate; 5-Fluorodeoxyuridine triphosphate; Isonicotinoyl radical; Hepatotoxins; Isonicotinoyl-NAD adduct; Isonicotinoyl-NADP adduct

## Drugs
  Eniluracil (USAN/INN); Fosgemcitabine palabenamide (USAN/INN); Doxecitine (USAN/INN); Doxribtimine (USAN/INN)

## References
  Kato R and Kamatari T (eds). [Drug Metabolism] (In Japanese) Tokyo Kagaku Dojin (2000)
  Al Hadithy AF et al. Thiopurines in inflammatory bowel disease: pharmacogenetics, therapeutic drug monitoring and clinical recommendations. Dig Liver Dis 37:282-97 (2005) doi:10.1016/j.dld.2004.09.029
  Gearry RB and Barclay ML. Azathioprine and 6-mercaptopurine pharmacogenetics and metabolite monitoring in inflammatory bowel disease. J Gastroenterol Hepatol 20:1149-57 (2005) doi:10.1111/j.1440-1746.2005.03832.x
  Gilissen LP et al. Pancytopenia due to high 6-methylmercaptopurine levels in a 6-mercaptopurine treated patient with Crohn's disease. Dig Liver Dis 39:182-6 (2007) doi:10.1016/j.dld.2006.05.026
  Fischel JL et al. Lack of contribution of dihydrofluorouracil and alpha-fluoro-beta-alanine to the cytotoxicity of 5'-deoxy-5-fluorouridine on human keratinocytes. Anticancer Drugs 15:969-74 (2004) doi:10.1097/00001813-200411000-00006
  Shimma N et al. The design and synthesis of a new tumor-selective fluoropyrimidine carbamate, capecitabine. Bioorg Med Chem 8:1697-706 (2000) doi:10.1016/S0968-0896(00)00087-0
  Chung YL et al. Noninvasive measurements of capecitabine metabolism in bladder tumors overexpressing thymidine phosphorylase by fluorine-19 magnetic resonance spectroscopy. Clin Cancer Res 10:3863-70 (2004) doi:10.1158/1078-0432.CCR-03-0237
  Mathijssen RH et al. Clinical pharmacokinetics and metabolism of irinotecan (CPT-11). Clin Cancer Res 7:2182-94 (2001)
  Kita T et al. N-Acetyltransferase2 genotype correlated with isoniazid acetylation in Japanese tuberculous patients. Biol Pharm Bull 24:544-9 (2001) doi:10.1248/bpb.24.544
  Miura K et al. 5-fu metabolism in cancer and orally-administrable 5-fu drugs. Cancers (Basel) 2:1717-30 (2010) doi:10.3390/cancers2031717
  Wang P et al. Isoniazid metabolism and hepatotoxicity. Acta Pharm Sin B 6:384-392 (2016) doi:10.1016/j.apsb.2016.07.014
  Klein DJ et al. PharmGKB summary: isoniazid pathway, pharmacokinetics. Pharmacogenet Genomics 26:436-44 (2016) doi:10.1097/FPC.0000000000000232
  Yamada S et al. Genetic variation in carboxylesterase genes and susceptibility to isoniazid-induced hepatotoxicity. Pharmacogenomics J 10:524-36 (2010) doi:10.1038/tpj.2010.5
  Vlasits J et al. Mechanisms of catalase activity of heme peroxidases. Arch Biochem Biophys 500:74-81 (2010) doi:10.1016/j.abb.2010.04.018
  Khan SR et al. Metabolism of isoniazid by neutrophil myeloperoxidase leads to isoniazid-NAD(+) adduct formation: A comparison of the reactivity of isoniazid with its known human metabolites. Biochem Pharmacol 106:46-55 (2016) doi:10.1016/j.bcp.2016.02.003
  Forbes LV et al. Isoniazid as a substrate and inhibitor of myeloperoxidase: identification of amine adducts and the influence of superoxide dismutase on their formation. Biochem Pharmacol 84:949-60 (2012) doi:10.1016/j.bcp.2012.07.020
  Nguyen M et al. Mn(III) pyrophosphate as an efficient tool for studying the mode of action of isoniazid on the InhA protein of Mycobacterium tuberculosis. Antimicrob Agents Chemother 46:2137-44 (2002) doi:10.1128/AAC.46.7.2137-2144.2002
  Rozwarski DA et al. Modification of the NADH of the isoniazid target (InhA) from Mycobacterium tuberculosis. Science 279:98-102 (1998) PMID:9417034
  Argyrou A et al. New insight into the mechanism of action of and resistance to isoniazid: interaction of Mycobacterium tuberculosis enoyl-ACP reductase with INH-NADP. J Am Chem Soc 129:9582-3 (2007) doi:10.1021/ja073160k
